EC 1.1.1.1: alcohol dehydrogenase (BRENDA) (part 29 of 39)

Source tissue (continued):
- liver; Cricetulus griseus, Ctenopharyngodon idella, Suncus murinus, Homo sapiens, Rattus norvegicus, Saimiri sciureus, Macaca mulatta, Equus caballus, Gallus gallus, Oryctolagus cuniculus, Saara hardwickii, Oncorhynchus mykiss, Coturnix coturnix, Alligator mississippiensis, Mus musculus, Columba livia [Talbot 1981, Fong 1991, Keung 1989a, Herrera 1983, Woronick 1975, Wagner 1983, Ditlow 1984, Yin 1984, Wagner 1984, Bosron 1983, Bosron 1977, Schneider-Bernloehr 1988, Burnell 1989, Pares 1981, Bosron 1980, Bosron 1979, Dafeldecker 1981a, Dafeldecker 1981b, Kvassman 1987, Andersson 1982, Pietruszko 1982, Dahl 1983, Ramaswamy 1999, Adolph 1991, Freudenreich 1984]
- liver; further papers [Samama 1986, Eklund 1989, Dworschack 1977, Maret 1979, Skerker 1989, Tsai 1982, Favilla 1980, Ryzewski 1980, Ryzewski 1977, von Bahr-Lindstroem 1978, Hoshino 1985, Keung 1989b, Julia 1987, Mezey 1983, Hjelmqvist 1996, Plapp 1986, Li 1994, Bauermeister 1978, Nussrallah 1989, Tkachenko 2000, Weinhold 1995, Pocker 1996, Langeland 1999, Persson 1993, LeBrun 2004]
- liver; further papers [Plapp 2003, Fontaine 2002, Negoro 2005, Meijers 2007, Barzegar 2008, Plapp 2010, Staab 2008, Bergman 2008, Cea 2009, Barzegar 2009, Haseba 2008, Muralidharan 1986, Cederlund 2011, Malver 2014, Huang 2018, Plapp 2021]
- liver (class III ADH); Scyliorhinus canicula [Cederlund 2011]
- liver (females show 70% higher hepatic alcohol dehydrogenase activity and display 60% lower voluntary ethanol intake than males. Following ethanol administration (1 g/kg ip), females generate a transient blood acetaldehyde increase with levels that are 2.5fold greater than in males. Castration of males leads to an increase alcohol dehydrogenase activity the appearance of an acetaldehyde burst a reduction of voluntary ethanol intake comparable with that of females); Rattus norvegicus [Quintanilla 2007]
- liver (isoenzyme A2 and B2); Mus musculus [Algar 1983]
- liver (isoenzyme AA-ADH and BB-ADH most abundant in); Mesocricetus auratus [Keung 1996]
- liver (isozyme ADH1C*2); Homo sapiens [Plapp 2003]
- liver (isozymes ADH1C and ADH3); Homo sapiens [Kollock 2008]
- liver (most abundant in the liver); Homo sapiens [Jelski 2008a]
- liver (the activities of total alcohol dehydrogenase, aldehyde dehydrogenase and class I alcohol dehydrogenase isoenzyme between cancer liver tissues and healthy hepatocytes might be a factor in ethanol metabolism disorders which can intensify carcinogenesis); Homo sapiens [Jelski 2008b]
- liver (the total alcohol dehydrogenase activity is significantly higher in cancer tissues than in healthy liver); Homo sapiens [Jelski 2008c]
- lung; Rattus norvegicus [Julia 1987]
- lung (isozyme ADH1); Homo sapiens [Jelski 2008c]
- lyophilized cell; Rhodococcus ruber [Giersberg 2012]
- malpighian tubule; Bombyx mori [Wang 2011]
- midgut; Bombyx mori [Wang 2011]
- muscle; Rattus norvegicus [Julia 1987]
- mycelium (aerobically grown); Mucor circinelloides [Duron-Castellanos 2005]
- ovary; Rattus norvegicus, Bombyx mori [Julia 1987, Wang 2011]
- pancreas; Rattus norvegicus [Julia 1987]
- pancreas (total activity of alcohol dehydrogenase is not significantly different in cancer and normal cells. The differences between enzymes of drinkers and nondrinkers in both cancer and healthy tissue are not significant); Homo sapiens [Jelski 2007]
- retina (isozyme ADH4); Mus musculus, Homo sapiens [Martras 2004b]
- root; Hordeum vulgare [Mayne 1985]
- root (expression of Adh2 in the root apical meristem); Glycine max [Komatsu 2011]
- scutellum; Zea mays [Lai 1982]
- seed; Vicia faba, Oryza sativa, Najas marina, Camellia sinensis, Brassica napus, Hordeum vulgare [Leblova 1989, Tong 1988, Van Geyt 1987, Hatanaka 1972, Stiborova 1979, Mayne 1985]
- seedling; Zea mays, Glycine max [Leblova 1972, Komatsu 2011]
- serum; Homo sapiens [Jelski 2008c]
- shoot; Hordeum vulgare [Mayne 1985]
- silk gland; Bombyx mori [Wang 2011]
- skin; Homo sapiens [Jelski 2008c]
- sperm; Bombyx mori [Wang 2011]
- spleen; Rattus norvegicus [Julia 1987]
- stomach; Rattus norvegicus, Homo sapiens, Pelophylax perezi [Julia 1987, Pares 1990, Kedishvili 1995, Rosell 2003]
- stomach (isoenzyme C2); Mus musculus [Algar 1983]
- stomach (isozymes ADH5 and ADH4, the total alcohol dehydrogenase activity is significantly higher in cancer tissues than in healthy stomach); Homo sapiens [Jelski 2008c]
- stomach (stomach mucosa, mue-alcohol dehydrogenase); Homo sapiens [Yin 1990]
- testis; Rattus norvegicus [Julia 1987]
- testis (activity increases during the prepubertal development); Mesocricetus auratus [Keung 1988]
- testis (isoenzyme TT-ADH is only found in testis); Mesocricetus auratus [Keung 1996]
- testis (the class III enzyme contributes by far the bulk of the total alcohol dehydrogenase activity); Homo sapiens [Dafeldecker 1986]
- thymus; Rattus norvegicus [Julia 1987]
- trophozoite; Entamoeba histolytica [Flores 1996, Espinosa 2004, Avila 2002]
- uterus; Rattus norvegicus, Homo sapiens [Julia 1987, Orywal 2011]

Post-translational modification:
- carboxymethylation with sodium iodoacetate; Saccharolobus solfataricus [Raia 1996]
- proteolytic modification (sequence contains a N-terminal mitochondrial import sequence of 24 amino acids); Kluyveromyces marxianus [Lertwattanasakul 2007]
- proteolytic modification (sequence contains a N-terminal mitochondrial import sequence of 28 amino acids); Kluyveromyces marxianus [Lertwattanasakul 2007]
- side-chain modification (S-glutathionylation, recombinant ADH activity does not decrease upon incubation with GSSG. In contrast, ADH activity is more stable over time when incubated with GSSG. This increase in the enzyme stability leads to an increase (about 20%) in activity compared to the control. Treatment with GSSG does not significantly promote the release of Zn from recombinant ADH); Arabidopsis thaliana [Dumont 2018]

Variants:
- biotransformation studies with the recombinant enzyme expressed in Escherichia coli strain BL21(DE3) cells using the cell culture. Asymmetric biotransformation of (S)-ethyl-4-chloro-3-hydroxybutanoate ((S)-CHBE); Gluconacetobacter diazotrophicus, Komagataeibacter medellinensis, Aminobacter aminovorans, Acetobacter senegalensis [Shah 2018]
- biotransformation studies with the recombinant enzyme expressed in Escherichia coli strain BL21(DE3) cells using the cell culture. Asymmetric biotransformation of (S)-ethyl-4-chloro-3-hydroxybutanoate ((S)-CHBE), process optimization, overview; Acetobacter aceti, Komagataeibacter xylinus [Shah 2018]
- expression of a mutant enzyme (with a glycine to aspartic acid mutation in the NADH binding site of the ADH domain of AdhE) in Pyrococcus furiosus from with the native aldehyde oxidoreductase (AOR) gene is deleted results in a reduced ethanol production to the background level; Thermoanaerobacter ethanolicus [Keller 2017]
- expression of alcohol dehydrogenase domain alone, a minimal functional unit corresponds to amino acids 459-869; Parageobacillus thermoglucosidasius [Extance 2013]
- generation of A2C2B1 variant, A2C3 variant, B1 variant, B1F4 variant, C1 variant, and C1B1 variant, crystal structure comparisons with the wild-type enzyme, overview; Rhodococcus ruber [Enugala 2020]
- generation of ADH1 gene disruption mutants; Candida albicans [Kwak 2014]
- generation of enzyme overexpressing mutant strain 10-6C, which is a photosynthetic mutant impaired in CO2 assimilation because of a point mutation in the RBCL gene; Chlamydomonas reinhardtii [Van Lis 2017]
- generation of the ADH3 deletion mutant, complementation of the HpADH3 mutant by an HpADH3 expression cassette fused to a strong constitutive promoter, the resulting strain produced a significantly increased amount of ethanol compared to the wild-type strain in a glucose medium, while in a xylose medium, the ethanol production is dramatically reduced in an HpADH3 overproduction strain compared to that in the wild-type strain, phenotype analysis of DELTAHpADH3 and DELTAHpADH1/DELTAHpADH3 mutants, overview; Ogataea angusta [Suwannarangsee 2012]
- insertion of an RTX domain from the adenylate cyclase of Bordetella pertussis into a loop near the catalytic active site of the thermostable alcohol dehydrogenase D from Pyrococcus furiosus. The resultant chimera, beta-AdhD, gains the calcium-binding ability of the beta-roll, retains the thermostable activity of AdhD, and exhibits reduced overall alcohol dehydrogenase activity. The addition of calcium to beta-AdhD preferentially inhibits NAD+-dependent activity in comparison to NADP+-dependent activity. Calcium is a competitive inhibitor of AdhD, and the addition of the RTX domain introduces calcium-dependent noncompetitive inhibition to beta-AdhD affecting NAD+-dependent activity. Thus, the insertion of an intrinsically disordered calcium-binding domain into a key loop in a cofactor-dependent enzyme results in an enzyme with tunable cofactor selectivity, reminiscent of a calcium-controlled cofactor selectivity rheostat switch; Pyrococcus furiosus [Abdallah 2018]
- mutations Y25A (at the dimer interface) and V260A (at the cofactor-binding domain) exhibit opposing low-temperature effects on the hydride tunneling step. The distal Y25A increases active-site flexibility, V260A introduces a temperature-dependent equilibration process, and the double mutant (Y25A/V260A) eliminates the temperature-dependent transition sensed by the active-site tryptophan in the presence of V260A. V260A displays a structural change in the active-site environment/solvation; Geobacillus stearothermophilus [Meadows 2014]
- replacement of three mobile loops positioned at the top of the canonical (alpha/beta)8-barrel structure by those from human aldose reductase. Replacement of Loops A and B is sufficient to impart from human aldose reductase activity into AdhD, and the resulting chimera retains the thermostability of the parent enzyme. No active chimeras are observed when the from human aldose reductase loops are grafted into a previously engineered cofactor specificity mutant of AdhD, which displays similar kinetics to from human aldose reductase with the model substrate DL-glyceraldehyde; Pyrococcus furiosus [Campbell 2013]
- A25Y (mutation in the dimer-dimer interface, leads to a more thermostable enzyme and a change in the rate-determining step at low temperature); Moraxella sp. [Nagel 2013]
- A93F (isozyme alphaalpha, altered active site structure and inhibitor binding); Homo sapiens [Gibbons 2004]
- C243S (site-directed mutagenesis, the mutant shows increased specific activity, the mutation at Cys243 does not significantly affect ADH kinetic efficiency); Arabidopsis thaliana [Dumont 2018]
- C257L (mutation introduced to improve stability under oxidzing conditions. Mutant exhibits prolonged stability and an elevated inactivation temperature); Geobacillus stearothermophilus [Kirmair 2015]
- C47S (site-directed mutagenesis, the mutation Ser causes an almost complete loss of the enzyme activity); Arabidopsis thaliana [Dumont 2018]
- D223G (highly reduced activity compared to the wild-type enzyme); Saccharomyces cerevisiae [Leskovac 2002]
- D223G/G225R (nearly inactive mutant); Saccharomyces cerevisiae [Leskovac 2002]
- D49N (highly reduced activity compared to the wild-type enzyme); Saccharomyces cerevisiae [Leskovac 2002]
- DELTAA200/A201L (highly reduced activity compared to the wild-type enzyme); Saccharomyces cerevisiae [Leskovac 2002]
- E68Q (highly reduced activity compared to the wild-type enzyme); Saccharomyces cerevisiae [Leskovac 2002]
- E97C (shows the same activity but a reduced thermostability with respect to the wild type recombinant protein); Saccharolobus solfataricus [Ammendola 1995]
- F43H (site-directed mutagenesis, mutant C1 variant); Rhodococcus ruber [Enugala 2020]
- F43H/Y54L (site-directed mutagenesis, mutant C1B1 variant); Rhodococcus ruber [Enugala 2020]
- F43T/Y54G/L119Y/F282W (site-directed mutagenesis, mutant B1F4 variant); Rhodococcus ruber [Enugala 2020]
- G204A (nearly inactive mutant); Saccharomyces cerevisiae [Leskovac 2002]

References:
[Talbot 1981] Talbot, B.G.; Qureshi, A.A.; Cohen, R.; Thirion, J.P. Purification and properties of two distinct groups of ADH isozymes from Chinese hamster liver (1981), Biochem. Genet., 19, 813-829.
[Fong 1991] Fong, W.P. Isolation and characterization of grass carp (Ctenopharyngodon idellus) liver alcohol dehydrogenase (1991), Comp. Biochem. Physiol. B, 98, 297-302.
[Leblova 1989] Leblova, S.; El Ahmad, M. Characterization of alcohol dehydrogenase isolated from germinating bean (Vicia faba) seeds (1989), Collect. Czech. Chem. Commun., 54, 2519-2527.
[Keung 1989a] Keung, W.M.; Ho, Y.W.; Fong, W.P.; Lee, C.Y. Isolation and characterization of shrew (Suncus murinus) liver alcohol dehydrogenase (1989), Comp. Biochem. Physiol. B, 93, 169-173.
[Tong 1988] Tong, W.F.; Lin, S.W. Purification and biochemical properties of rice alcohol dehydrogenase (1988), Bot. Bull. Acad. Sin., 29, 245-253.
[Van Geyt 1987] Van Geyt, J.; Jacobs, M.; Triest, L. Characterization of alcohol dehydrogenase in Najas marina L (1987), Aquat. Bot., 28, 129-141.
[Herrera 1983] Herrera, E.; Zorzano, A.; Fresneda, V. Comparative kinetics of human and rat liver alcohol dehydrogenase (1983), Biochem. Soc. Trans., 11, 729-730.
[Dafeldecker 1986] Dafeldecker, W.P.; Vallee, B.L. Organ-specific human alcohol dehydrogenase: isolation and characterization of isozymes from testis (1986), Biochem. Biophys. Res. Commun., 134, 1056-1063.
[Woronick 1975] Woronick, C.L. Alcohol dehydrogenase from human liver (1975), Methods Enzymol., 41B, 369-374.
[Wagner 1983] Wagner, F.W.; Burger, A.R.; Vallee, B.L. Kinetic properties of human liver alcohol dehydrogenase: oxidation of alcohols by class I isoenzymes (1983), Biochemistry, 22, 1857-1863.
[Ditlow 1984] Ditlow, C.C.; Holmquist, B.; Morelock, M.M.; Vallee, B.L. Physical and enzymatic properties of a class II alcohol dehydrogenase isozyme of human liver: pi-ADH (1984), Biochemistry, 23, 6363-6368.
[Yin 1984] Yin, S.J.; Bosron, W.F.; Magnes, L.J.; Li, T.K. Human liver alcohol dehydrogenase: purification and kinetic characterization of the beta 2 beta 2, beta 2 beta 1, alpha beta 2, and beta 2 gamma 1 Oriental isoenzymes (1984), Biochemistry, 23, 5847-5853.
[Wagner 1984] Wagner, F.W.; Pares, X.; Holmquist, B.; Vallee, B.L. Physical and enzymatic properties of a class III isozyme of human liver alcohol dehydrogenase: chi-ADH (1984), Biochemistry, 23, 2193-2199.
[Bosron 1983] Bosron, W.F.; Magnes, L.J.; Li, T.K. Kinetic and electrophoretic properties of native and recombined isoenzymes of human liver alcohol dehydrogenase (1983), Biochemistry, 22, 1852-1857.
[Bosron 1977] Bosron, W.F.; Li, T.K. Isolation and characterization of an anodic form of human liver alcohol dehydrogenase (1977), Biochem. Biophys. Res. Commun., 74, 85-91.
[Schneider-Bernloehr 1988] Schneider-Bernloehr, H.; Formicka-Kozlowska, G.; Buehler, R.; Wartburg, J.P.; Zeppezauer, M. Active-site-specific zinc-depleted and reconstituted cobalt(II) human-liver alcohol dehydrogenase. Preparation, characterization and complexation with NADH and trans-4-(N,N-dimethylamino)-cinnamaldehyde (1988), Eur. J. Biochem., 173, 275-280.
[Burnell 1989] Burnell, J.C.; Li, T.K.; Bosron, W.F. Purification and steady-state kinetic characterization of human liver beta 3 beta 3 alcohol dehydrogenase (1989), Biochemistry, 28, 6810-6815.
[Pares 1981] Pares, X.; Vallee, B.L. New human liver alcohol dehydrogenase forms with unique kinetic characteristics (1981), Biochem. Biophys. Res. Commun., 98, 122-130.
[Bosron 1980] Bosron, W.F.; Li, T.K.; Vallee, B.L. New molecular forms of human liver alcohol dehydrogenase: isolation and characterization of ADHIndianapolis (1980), Proc. Natl. Acad. Sci. USA, 77, 5784-5788.
[Bosron 1979] Bosron, W.F.; Li, T.K.; Dafeldecker, W.P.; Vallee, B.L. Human liver pig-alcohol dehydrogenase: kinetic and molecular properties (1979), Biochemistry, 18, 1101-1105.
[Dafeldecker 1981a] Dafeldecker, W.P.; Pares, X.; Vallee, B.L.; Bosron, W.F.; Li, T.K. Simian liver alcohol dehydrogenase: isolation and characterization of isoenzymes from Saimiri sciureus (1981), Biochemistry, 20, 856-861.
[Dafeldecker 1981b] Dafeldecker, W.P.; Meadow, P.E.; Pares, X.; Vallee, B.L. Simian liver alcohol dehydrogenase: isolation and characterization of isoenzymes from Macaca mulatta (1981), Biochemistry, 20, 6729-6734.
[Kvassman 1987] Kvassman, J.; Pettersson, G. Kinetics of coenzyme binding to liver alcohol dehydrogenase in the pH range 10-12 (1987), Eur. J. Biochem., 166, 167-172.
[Andersson 1982] Andersson, L.; Mosbach, K. Alcohol dehydrogenase from horse liver by affinity chromatography (1982), Methods Enzymol., 89, 435-445.
[Pietruszko 1982] Pietruszko, R. Alcohol dehydrogenase from horse liver, steroid-active SS isoenzyme (1982), Methods Enzymol., 89, 429-435.
[Dahl 1983] Dahl, K.H.; Eklund, H.; McKinley-McKee, J.S. Enantioselective affinity labelling of horse liver alcohol dehydrogenase. Correlation of inactivation kinetics with the three-dimensional structure of the enzyme (1983), Biochem. J., 211, 391-396.
[Ramaswamy 1999] Ramaswamy, S. Dynamics in alcohol dehydrogenase elucidated from crystallographic investigations (1999), Adv. Exp. Med. Biol., 7, 275-284.
[Adolph 1991] Adolph, H.W.; Maurer, P.; Schneider-Bernloehr, H.; Sartorius, C.; Zeppezauer, M. Substrate specificity and stereoselectivity of horse liver alcohol dehydrogenase. Kinetic evaluation of binding and activation parameters controlling the catalytic cycles of unbranched, acyclic secondary alcohols and ketones as substrates of the native and active-site-specific Co(II)-substituted enzyme (1991), Eur. J. Biochem., 201, 615-625.
[Freudenreich 1984] Freudenreich, C.; Samama, J.P.; Biellmann, J.F. Design of inhibitors from the three-dimensional structure of alcohol dehydrogenase. Chemical synthesis and enzymatic properties (1984), J. Am. Chem. Soc., 106, 3344-3353.
[Samama 1986] Samama, J.P.; Hirsch, D.; Goulas, P.; Biellmann, J.F. Dependence of the substrate specificity and kinetic mechanism of horse-liver alcohol dehydrogenase on the size of the C-3 pyridinium substituent. 3-Benzoylpyridine-adenine dinucleotide (1986), Eur. J. Biochem., 159, 375-380.
[Eklund 1989] Eklund, H. Coenzyme binding in alcohol dehydrogenase (1989), Biochem. Soc. Trans., 17, 293-296.
[Dworschack 1977] Dworschack, R.T.; Plapp, B.V. Kinetics of native and activated isozymes of horse liver alcohol dehydrogenase (1977), Biochemistry, 16, 111-116.
[Maret 1979] Maret, W.; Andersson, I.; Dietrich, H.; Schneider-Bernloehr, H.; Einarsson, R.; Zeppezauer, M. Site-specific substituted cobalt(II) horse liver alcohol dehydrogenases. Preparation and characterization in solution, crystalline and immobilized state (1979), Eur. J. Biochem., 98, 501-512.
[Skerker 1989] Skerker, P.S.; Clark, D.S. Thermostability of alcohol dehydrogenase: evidence for distinct subunits with different deactivation properties (1989), Biotechnol. Bioeng., 33, 62-71.
[Tsai 1982] Tsai, C.S. Multifunctionality of liver alcohol dehydrogenase: kinetic and mechanistic studies of esterase reaction (1982), Arch. Biochem. Biophys., 213, 635-642.
[Favilla 1980] Favilla, R.; Cavatorta, P.; Mazzini, A.; Fava, A. The peroxidatic reaction catalyzed by horse liver alcohol dehydrogenase. 2. Steady-state kinetics and inactivation (1980), Eur. J. Biochem., 104, 223-227.
[Ryzewski 1980] Ryzewski, C.N.; Pietruszko, R. Kinetic mechanism of horse liver alcohol dehydrogenase SS (1980), Biochemistry, 19, 4843-4848.
[Ryzewski 1977] Ryzewski, C.N.; Pietruszko, R. Horse liver alcohol dehydrogenase SS: purification and characterization of the homogenous isoenzyme (1977), Arch. Biochem. Biophys., 183, 73-82.
[von Bahr-Lindstroem 1978] von Bahr-Lindstroem, H.; Andersson, L.; Mosbach, K.; Joernvall, H. Purification and characterization of chicken liver alcohol dehydrogenase (1978), FEBS Lett., 89, 293-297.
[Hoshino 1985] Hoshino, T.; Ishigura, I.; Ohta, Y. Rabbit liver alcohol dehydrogenase: purification and properties (1985), J. Biochem., 97, 1163-1172.
[Keung 1989b] Keung, W.M.; Yip, P.K. Rabbit liver alcohol dehydrogenase: isolation and characterization of class I isozymes (1989), Biochem. Biophys. Res. Commun., 158, 445-453.
[Keung 1988] Keung, W.M. A genuine organ specific alcohol dehydrogenase from hamster testes: isolation, characterization and developmental changes (1988), Biochem. Biophys. Res. Commun., 156, 38-45.
[Algar 1983] Algar, E.M.; Seeley, T.L.; Holmes, R.S. Purification and molecular properties of mouse alcohol dehydrogenase isozymes (1983), Eur. J. Biochem., 137, 139-147.
[Julia 1987] Julia, P.; Farres, J.; Pares, X. Characterization of three isoenzymes of rat alcohol dehydrogenase. Tissue distribution and physical and enzymatic properties (1987), Eur. J. Biochem., 162, 179-189.
[Pares 1990] Pares, X.; Moreno, A.; Cederlund, E.; Hoeoeg, J.O.; Joernvall, H. Class IV mammalian alcohol dehydrogenase. Structural data of the rat stomach enzyme reveal a new class well separated from those already characterized (1990), FEBS Lett., 277, 115-118.
[Mezey 1983] Mezey, E.; Potter, J.J. Separation and partial characterization of multiple forms of rat liver alcohol dehydrogenase (1983), Arch. Biochem. Biophys., 225, 787-794.
[Hjelmqvist 1996] Hjelmqvist, L.; Shafqqat, J.; Siddiqi, A.R.; Joernvall, H. Linking of isoenzyme and class variability patterns in the emergence of novel alcohol dehydrogenase functions. Characterization of isozymes in Uromastix hardwickii (1996), Eur. J. Biochem., 236, 563-570.
[Kedishvili 1995] Kedishvili, N.Y.; Bosron, W.F.; Stone, C.L.; Hurley, T.D.; Peggs, C.F.; Thomasson, H.R.; Popov, K.M.; Carr, L.G.; Edenberg, H.J.; Li, T.K. Expression and kinetic characterization of recombinant human stomach alcohol dehydrogenase. Active-site amino acid sequence explains substrate specificity copared with liver isozymes (1995), J. Biol. Chem., 270, 3625-3630.
[Plapp 1986] Plapp, B.V.; Sogin, D.C.; Dworschack, R.T.; Bohlken, D.P.; Woenckhaus, C. Kinetics of native and modified liver alcohol dehydrogenase with coenzyme analogues: isomerization of enzyme-nicotinamide adenine dinucleotide complex (1986), Biochemistry, 25, 5396-5402.
[Li 1994] Li, H.; Hallows, W.H.; Punzi, J.S.; Marquez, V.E.; Carrell, H.L.; Pankiewicz, K.W.; Watanabe, K.A.; Goldstein, B.M. Crystallographic studies of two alcohol dehydrogenase-bound analogues of thiazole-4-carboxamide adenine dinucleotide (TAD), the active anabolite of the antitumor agent tiazofurin (1994), Biochemistry, 33, 23-32.
[Bauermeister 1978] Bauermeister, A.; Sargent, J. Purification and properties of an alcohol dehydrogenase from the liver and intestinal caecum of rainbow trout (Salmo gairdnerii) (1978), Biochem. Soc. Trans., 6, 222-224.
[Nussrallah 1989] Nussrallah, B.A.; Dam, R.; Wagner, F.W. Characterization of Coturnix quail liver alcohol dehydrogenase enzymes (1989), Biochemistry, 28, 6245-6251.
[Hatanaka 1972] Hatanaka, A.; Harada, T. Purification and properties of alcohol dehydrogenase from tea seeds (1972), Agric. Biol. Chem., 36, 2033-2035.
[Stiborova 1979] Stiborova, M.; Leblova, S. Kinetics of the reaction catalysed by rape alcohol dehydrogenase (1979), Phytochemistry, 18, 23-24.
[Lai 1982] Lai, Y.K.; Chandlee, J.M.; Scandalios, J.G. Purification and characterization of three non-allelic alcohol dehydrogenase isoenzymes in maize (1982), Biochim. Biophys. Acta, 706, 9-18.
[Leblova 1972] Leblova, S.; Ehlichova, D. Purification and some properties of alcohol dehydrogenase from maize (1972), Phytochemistry, 11, 1345-1346.
[Mayne 1985] Mayne, M.G.; Lea, P.J. Properties of three sets of isoenzymes of alcohol dehydrogenase isolated from barley (Hordeum vulgare) (1985), Phytochemistry, 24, 1433-1438.
[Tkachenko 2000] Tkachenko, A.G.; Winston, G.W. Interaction of alcohol dehydrogenase with tert-butylhydroperoxide: stimulation of the horse liver and inhibition of the yeast enzyme (2000), Arch. Biochem. Biophys., 380, 165-173.
[Weinhold 1995] Weinhold, E.G.; Benner, S.A. Engineering yeast alcohol dehydrogenase. Replacing Trp54 by Leu broadens substrate specificity (1995), Protein Eng., 8, 457-461.
[Pocker 1996] Pocker, Y.; Li, H. Mechanistic enzymology of liver alcohol dehydrogenase. Kinetic and stereochemical characterization of retinal oxidation and reduction (1996), Adv. Exp.Med. Biol., 6, 331-338.
[Keung 1996] Keung, W.M. Isolation and characterization of three alcohol dehydrogenase isozymes from Syrian golden hamster (1996), Alcohol. Clin. Exp. Res., 20, 213-220.
[Yin 1990] Yin, S.J.; Wang, M.F.; Liao, C.S.; Chen, C.M.; Wu, C.W. Identification of a human stomach alcohol dehydrogenase with distinctive kinetic properties (1990), Biochem. Int., 22, 829-835.
[Langeland 1999] Langeland, B.T.; Morris, D.L.; McKinley-McKee, J.S. Metal binding properties of thiols: complexes with horse liver alcohol dehydrogenase (1999), Comp. Biochem. Physiol. B, 123, 155-162.
[Flores 1996] Flores, B.M.; Stanley, S.L.; Yong, T.S.; Ali, M.; Yang, W.; Diedrich, D.L.; Torian, B.E. Surface localization, regulation, and biologic properties of the 96-kDA alcohol/aldehyde dehydrogenase (EhADH2) of pathogenic Entamoeba histolytica (1996), J. Infect. Dis., 173, 226-231.
[Persson 1993] Persson, B.; Bergman, T.; Keung, W.M.; Waldenstroem, U.; Holmquist, B.; Vallee, B.L.; Joernvall, H. Basic features of class-I alcohol dehydrogenase variable and constant segments coordinated by inter-class and intra-class variabvility. Conclusions from characterization of the alligator enzyme (1993), Eur. J. Biochem., 216, 49-56.
[Gibbons 2004] Gibbons, B.J.; Hurley, T.D. Structure of three class I human alcohol dehydrogenases complexed with isoenzyme specific formamide inhibitors (2004), Biochemistry, 43, 12555-12562.
[LeBrun 2004] LeBrun, L.A.; Park, D.H.; Ramaswamy, S.; Plapp, B.V. Participation of histidine-51 in catalysis by horse liver alcohol dehydrogenase (2004), Biochemistry, 43, 3014-3026.
[Plapp 2003] Plapp, B.V.; Berst, K.B. Specificity of human alcohol dehydrogenase 1C*2 (gamma2gamma2) for steroids and simulation of the uncompetitive inhibition of ethanol metabolism (2003), Chem. Biol. Interact., 143-144, 183-193.
[Fontaine 2002] Fontaine, F.R.; Dunlop, R.A.; Petersen, D.R.; Burcham, P.C. Oxidative bioactivation of crotyl alcohol to the toxic endogenous aldehyde crotonaldehyde: association of protein carbonylation with toxicity in mouse hepatocytes (2002), Chem. Res. Toxicol., 15, 1051-1058.
[Martras 2004b] Martras, S.; Alvarez, R.; Martinez, S.E.; Torres, D.; Gallego, O.; Duester, G.; Farres, J.; de Lera, A.R.; Pares, X. The specificity of alcohol dehydrogenase with cis-retinoids. Activity with 11-cis-retinol and localization in retina (2004), Eur. J. Biochem., 271, 1660-1670.
[Leskovac 2002] Leskovac, V.; Trivic, S.; Pericin, D. The three zinc-containing alcohol dehydrogenases from bakers' yeast, Saccharomyces cerevisiae (2002), FEMS Yeast Res., 2, 481-494.
[Espinosa 2004] Espinosa, A.; Clark, D.; Stanley, S.L., Jr. Entamoeba histolytica alcohol dehydrogenase 2 (EhADH2) as a target for anti-amoebic agents (2004), J. Antimicrob. Chemother., 54, 56-59.
[Rosell 2003] Rosell, A.; Valencia, E.; Ochoa, W.F.; Fita, I.; Pares, X.; Farres, J. Complete reversal of coenzyme specificity by concerted mutation of three consecutive residues in alcohol dehydrogenase (2003), J. Biol. Chem., 278, 40573-40580.
[Avila 2002] Avila, E.E.; Martinez-Alcaraz, E.R.; Barbosa-Sabanero, G.; Rivera-Baron, E.I.; Arias-Negrete, S.; Zazueta-Sandoval, R. Subcellular localization of the NAD+-dependent alcohol dehydrogenase in Entamoeba histolytica trophozoites (2002), J. Parasitol., 88, 217-222.
[Duron-Castellanos 2005] Duron-Castellanos, A.; Zazueta-Novoa, V.; Silva-Jimenez, H.; Alvarado-Caudillo, Y.; Pena Cabrera, E.; Zazueta-Sandoval, R. Detection of NAD+dependent alcohol dehydrogenase activities in YR-1 strain of Mucor circinelloides, a potential bioremediator of petroleum contaminated soils (2005), Appl. Biochem. Biotechnol., 121-124, 279-288.
[Negoro 2005] Negoro, M.; Wakabayashi, I. Enhancement of alcohol dehydrogenase activity in vitro by acetylsalicylic acid (2005), Eur. J. Pharmacol., 523, 25-28.
[Raia 1996] Raia, C.A.; Caruso, C.; Marino, M.; Vespa, N.; Rossi, M. Activation of Sulfolobus solfataricus alcohol dehydrogenase by modification of cysteine residue 38 with iodoacetic acid (1996), Biochemistry, 35, 638-647.
[Ammendola 1995] Ammendola, S.; Raucci, G.; Incani, O.; Mele, A.; Tramontano, A.; Wallace, A. Replacing the glutamate ligand in the structural zinc site of Sulfolobus solfataricus alcohol dehydrogenase with a cysteine decreases thermostability. (1995), Protein Eng., 8, 31-37.
[Quintanilla 2007] Quintanilla, M.E.; Tampier, L.; Sapag, A.; Gerdtzen, Z.; Israel, Y. Sex differences, alcohol dehydrogenase, acetaldehyde burst, and aversion to ethanol in the rat: a systems perspective (2007), Am. J. Physiol. Endocrinol. Metab., 293, E531-E537.
[Meijers 2007] Meijers, R.; Adolph, H.W.; Dauter, Z.; Wilson, K.S.; Lamzin, V.S.; Cedergren-Zeppezauer, E.S. Structural evidence for a ligand coordination switch in liver alcohol dehydrogenase (2007), Biochemistry, 46, 5446-5454.
[Lertwattanasakul 2007] Lertwattanasakul, N.; Sootsuwan, K.; Limtong, S.; Thanonkeo, P.; Yamada, M. Comparison of the gene expression patterns of alcohol dehydrogenase isozymes in the thermotolerant yeast Kluyveromyces marxianus and their physiological functions (2007), Biosci. Biotechnol. Biochem., 71, 1170-1182.
[Barzegar 2008] Barzegar, A.; Moosavi-Movahedi, A.A.; Rezaei-Zarchi, S.; Saboury, A.A.; Ganjali, M.R.; Norouzi, P.; Hakimelahi, G.H.; Tsai, F.Y. The mechanisms underlying the effect of alpha-cyclodextrin on the aggregation and stability of alcohol dehydrogenase (2008), Biotechnol. Appl. Biochem., 49, 203-211.
[Jelski 2008a] Jelski, W.; Zalewski, B.; Szmitkowski, M. The activity of class I, II, III, and IV alcohol dehydrogenase (ADH) isoenzymes and aldehyde dehydrogenase (ALDH) in liver cancer (2008), Digest. Dis. Sci., 53, 2550-2555.
[Jelski 2008b] Jelski, W.; Zalewski, B.; Szmitkowski, M. Alcohol dehydrogenase (ADH) isoenzymes and aldehyde dehydrogenase (ALDH) activity in the sera of patients with liver cancer (2008), J. Clin. Lab. Anal., 22, 204-209.
[Jelski 2007] Jelski, W.; Chrostek, L.; Szmitkowski, M. The activity of class I, II, III, and IV of alcohol dehydrogenase isoenzymes and aldehyde dehydrogenase in pancreatic cancer (2007), Pancreas, 35, 142-146.
[Jelski 2008c] Jelski, W.; Szmitkowski, M. Alcohol dehydrogenase (ADH) and aldehyde dehydrogenase (ALDH) in the cancer diseases (2008), Clin. Chim. Acta, 395, 1-5.
[Plapp 2010] Plapp, B.V. Conformational changes and catalysis by alcohol dehydrogenase (2010), Arch. Biochem. Biophys., 493, 3-12.
[Staab 2008] Staab, C.A.; Hellgren, M.; Hoeoeg, J.O. Medium- and short-chain dehydrogenase/reductase gene and protein families: Dual functions of alcohol dehydrogenase 3: implications with focus on formaldehyde dehydrogenase and S-nitrosoglutathione reductase activities (2008), Cell. Mol. Life Sci., 65, 3950-3960.
[Bergman 2008] Bergman, T.; Zhang, K.; Palmberg, C.; Joernvall, H.; Auld, D.S. Zinc binding to peptide analogs of the structural zinc site in alcohol dehydrogenase: implications for an entatic state (2008), Cell. Mol. Life Sci., 65, 4019-4027.
[Cea 2009] Cea, G.; Wilson, L.; Bolivar, J.; Markovits, A.; Illanes, A. Effect of chain length on the activity of free and immobilized alcohol dehydrogenase towards aliphatic alcohols (2009), Enzyme Microb. Technol., 44, 135-138.
[Barzegar 2009] Barzegar, A.; Moosavi-Movahedi, A.; Pedersen, J.; Miroliaei, M. Comparative thermostability of mesophilic and thermophilic alcohol dehydrogenases: Stability-determining roles of proline residues and loop conformations (2009), Enzyme Microb. Technol., 45, 73-79.
[Haseba 2008] Haseba, T.; Sugimoto, J.; Sato, S.; Abe, Y.; Ohno, Y. Phytophenols in whisky lower blood acetaldehyde level by depressing alcohol metabolism through inhibition of alcohol dehydrogenase 1 (class I) in mice (2008), Metab. Clin. Exp., 57, 1753-1759.
[Kollock 2008] Kollock, R.; Frank, H.; Seidel, A.; Meinl, W.; Glatt, H. Oxidation of alcohols and reduction of aldehydes derived from methyl- and dimethylpyrenes by cDNA-expressed human alcohol dehydrogenases (2008), Toxicology, 245, 65-75.
[Suwannarangsee 2012] Suwannarangsee, S.; Kim, S.; Kim, O.C.; Oh, D.B.; Seo, J.W.; Kim, C.H.; Rhee, S.K.; Kang, H.A.; Chulalaksananukul, W.; Kwon, O. Characterization of alcohol dehydrogenase 3 of the thermotolerant methylotrophic yeast Hansenula polymorpha (2012), Appl. Microbiol. Biotechnol., 96, 697-709.
[Muralidharan 1986] Muralidharan, F.N.; Muralidharan, V.B. Characterization of phytol-phytanate conversion activity in rat liver (1986), Biochim. Biophys. Acta, 883, 54-62.
[Cederlund 2011] Cederlund, E.; Hedlund, J.; Hjelmqvist, L.; Jonsson, A.; Shafqat, J.; Norin, A.; Keung, W.M.; Persson, B.; Joernvall, H. Characterization of new medium-chain alcohol dehydrogenases adds resolution to duplications of the class I/III and the sub-class I genes (2011), Chem. Biol. Interact., 191, 8-13.
[Orywal 2011] Orywal, K.; Jelski, W.; Zdrodowski, M.; Szmitkowski, M. The activity of class I, II, III and IV alcohol dehydrogenase isoenzymes and aldehyde dehydrogenase in cervical cancer (2011), Clin. Biochem., 44, 1231-1234.
[Wang 2011] Wang, N.; Shi, H.; Yao, Q.; Zhou, Y.; Kang, L.; Chen, H.; Chen, K. Cloning, expression and characterization of alcohol dehydrogenases in the silkworm Bombyx mori (2011), Genet. Mol. Biol., 34, 240-243.
[Giersberg 2012] Giersberg, M.; Degelmann, A.; Bode, R.; Piontek, M.; Kunze, G. Production of a thermostable alcohol dehydrogenase from Rhodococcus ruber in three different yeast species using the Xplor2 transformation/expression platform (2012), J. Ind. Microbiol. Biotechnol., 39, 1385-1396.
[Komatsu 2011] Komatsu, S.; Deschamps, T.; Thibaut, D.; Hiraga, S.; Kato, M.; Chiba, M.; Hashiguchi, A.; Tougou, M.; Shimamura, S.; Yasue, H. Characterization of a novel flooding stress-responsive alcohol dehydrogenase expressed in soybean roots (2011), Plant Mol. Biol., 77, 309-322.
[Extance 2013] Extance, J.; Crennell, S.J.; Eley, K.; Cripps, R.; Hough, D.W.; Danson, M.J. Structure of a bifunctional alcohol dehydrogenase involved in bioethanol generation in Geobacillus thermoglucosidasius (2013), Acta Crystallogr. Sect. D, 69, 2104-2115.
[Kirmair 2015] Kirmair, L.; Seiler, D.L.; Skerra, A. Stability engineering of the Geobacillus stearothermophilus alcohol dehydrogenase and application for the synthesis of a polyamide 12 precursor (2015), Appl. Microbiol. Biotechnol., 99, 10501-10513.
[Meadows 2014] Meadows, C.W.; Tsang, J.E.; Klinman, J.P. Picosecond-resolved fluorescence studies of substrate and cofactor-binding domain mutants in a thermophilic alcohol dehydrogenase uncover an extended network of communication (2014), J. Am. Chem. Soc., 136, 14821-14833.
[Nagel 2013] Nagel, Z.D.; Cun, S.; Klinman, J.P. Identification of a long-range protein network that modulates active site dynamics in extremophilic alcohol dehydrogenases (2013), J. Biol. Chem., 288, 14087-14097.
[Campbell 2013] Campbell, E.; Chuang, S.; Banta, S. Modular exchange of substrate-binding loops alters both substrate and cofactor specificity in a member of the aldo-keto reductase superfamily (2013), Protein Eng. Des. Sel., 26, 181-186.
[Malver 2014] Malver, O.; Sebastian, M.J.; Oppenheimer, N.J. Alteration in substrate specificity of horse liver alcohol dehydrogenase by an acyclic nicotinamide analog of NAD(+) (2014), DNA Repair, 23, 95-100.
[Keller 2017] Keller, M.W.; Lipscomb, G.L.; Nguyen, D.M.; Crowley, A.T.; Schut, G.J.; Scott, I.; Kelly, R.M.; Adams, M.W. Ethanol production by the hyperthermophilic archaeon Pyrococcus furiosus by expression of bacterial bifunctional alcohol dehydrogenases (2017), Microb. Biotechnol., 10, 1535-1545.
[Kwak 2014] Kwak, M.K.; Ku, M.; Kang, S.O. NAD+-linked alcohol dehydrogenase 1 regulates methylglyoxal concentration in Candida albicans (2014), FEBS Lett., 588, 1144-1153 .
[Abdallah 2018] Abdallah, W.; Solanki, K.; Banta, S. Insertion of a calcium-responsive beta-roll domain into a thermostable alcohol dehydrogenase enables tunable control over cofactor selectivity (2018), ACS Catal., 8, 1602-1613 .
[Enugala 2020] Enugala, T.; Morato, M.; Kamerlin, S.; Widersten, M. The role of substrate-coenzyme crosstalk in determining turnover rates in Rhodococcus ruber alcohol dehydrogenase (2020), ACS Catal., 10, 9115-9128 .
[Huang 2018] Huang, L.; Sayoga, G.; Hollmann, F.; Kara, S. Horse liver alcohol dehydrogenase-catalyzed oxidative lactamization of amino alcohols (2018), ACS Catal., 8, 8680-8684 .
[Plapp 2021] Plapp, B.; Subramanian, R. Alternative binding modes in abortive NADH-alcohol complexes of horse liver alcohol dehydrogenase (2021), Arch. Biochem. Biophys., 701, 108825 .
[Dumont 2018] Dumont, S.; Bykova, N.V.; Khaou, A.; Besserour, Y.; Dorval, M.; Rivoal, J. Arabidopsis thaliana alcohol dehydrogenase is differently affected by several redox modifications (2018), PLoS ONE, 13, e0204530 .
[Shah 2018] Shah, S.; Agera, R.; Sharma, P.; Sunder, A.; Bajwa, H.; James, H.; Gaikaiwari, R.; Wangikar, P. Development of biotransformation process for asymmetric reduction with novel anti-Prelog NADH-dependent alcohol dehydrogenases (2018), Process Biochem., 70, 71-78 .
[Van Lis 2017] Van Lis, R.; Popek, M.; Coute, Y.; Kosta, A.; Drapier, D.; Nitschke, W.; Atteia, A. Concerted up-regulation of aldehyde/alcohol dehydrogenase (ADHE) and starch in Chlamydomonas reinhardtii increases survival under dark anoxia (2017), J. Biol. Chem., 292, 2395-2410 .